A biochemical reaction

Equation
(4S,7R)-4-Isopropenyl-7-methyl-2-oxo-oxepanone + H2O <=> (3S)-6-Hydroxy-3-isopropenyl-heptanoate

Compounds
- H2O (C00001, H2O)
- (4S,7R)-4-Isopropenyl-7-methyl-2-oxo-oxepanone (C11414, C10H16O2)
- (3S)-6-Hydroxy-3-isopropenyl-heptanoate (C11417, C10H18O3)

Substrate-product pairs
- (4S,7R)-4-Isopropenyl-7-methyl-2-oxo-oxepanone / (3S)-6-Hydroxy-3-isopropenyl-heptanoate (RC01505)

Pathways
- Limonene degradation (map00903)
- Microbial metabolism in diverse environments (map01120)

This reaction is 4-isopropenyl-7-methyloxepan-2-one lactonohydrolase.
KEGG reaction R06392

Enzymes
- monoterpene epsilon-lactone hydrolase (EC 3.1.1.83)

Orthologs
- epsilon-lactone hydrolase (mlhB, chnC, K14731)

Cross-references
- RHEA: 32518
